MNXR118770: N(6)-L-threonylcarbamoyladenine synthase

Reaction: L-threonylcarbamoyladenylate + an adenine37 in tRNA = an N6-L-threonylcarbamoyladenine37 in tRNA + H(+) + AMP
Mass and charge balanced.
Compounds:
- L-threonylcarbamoyladenylate (MNXM145767; chebi:73682), C15H19N6O11P, charge -2, SMILES C[C@@H](O)[C@H](NC(=O)OP(=O)([O-])OC[C@H]1O[C@@H](N2C=NC3=C2N=CN=C3N)[C@H](O)[C@@H]1O)C(=O)[O-]
- an adenine37 in tRNA (MNXM97883; metacycM:tRNA-adenine-37), C10H11N5O10P2*2, charge -2, SMILES [*]OP(=O)([O-])OC[C@H]1O[C@@H](N2C=NC3=C(N)N=CN=C32)[C@H](O)[C@@H]1OP(=O)([O-])O[*]
- an N6-L-threonylcarbamoyladenine37 in tRNA (MNXM147219; metacycM:N6-L-threonylcarbamoyladenine37-tRNAs), C15H17N6O14P2*2, charge -3, SMILES [*]OP(=O)([O-])OC[C@H]1O[C@@H](N2C=NC3=C(NC(=O)N[C@H](C(=O)[O-])[C@@H](C)O)N=CN=C32)[C@H](O)[C@@H]1OP(=O)([O-])O[*]
- H(+) (MNXM1; mnx:PROTON), H, charge 1, SMILES [H+]
- AMP (MNXM728294; chebi:456215), C10H12N5O7P, charge -2, SMILES NC1=NC=NC2=C1N=CN2[C@@H]1O[C@H](COP(=O)([O-])[O-])[C@@H](O)[C@H]1O
EC numbers: 2.3.1.234 (N(6)-L-threonylcarbamoyladenine synthase)

The same reaction in each source database:
- MetaCyc RXN-14570: (L-threonylcarbamoyl)adenylate + an adenine37 in tRNA => an N6-L-threonylcarbamoyladenine37 in tRNA + AMP + H+
